C14orf119
Organism: Homo sapiens
Identifier: Q9NWQ9
Protein name: Uncharacterized protein C14orf119

Regulation collected from pathway and interaction resources:
1. Binding partners, no direction known: ACTN1 [HINT, HuRI, IntAct; PMID 35271311, 32296183]; STN1 [HuRI, IntAct; PMID 32296183]

Intercellular roles and location: intracellular